SLC27A2 (Homo sapiens): relations recorded in Comparative Toxicogenomics Database
This database curates links between chemicals and genes. Its gene-to-gene pairs are inferred by rule, often only because both genes are linked to the same chemical, so the cited papers may not show a direct effect.

SLC27A2 catalyses a step that follows the step catalysed by FASN [PMID 2669958, 7567999, 9759482, 9784915, 10198260, 10479480 and 20 more].
SLC27A2 has its expression controlled by NOG [PMID 27188386]; TGFB1 [PMID 30165855].
SLC27A2 is affected by (-)-epigallocatechin 3-gallate [PMID 22079256]; 17beta-estradiol [PMID 14699072, 21185374, 30165855, 31614463]; 2,3,7,8-tetrachlorodibenzodioxine [PMID 15800033, 16611356, 19770486, 21998131, 22903824, 23994337 and 1 more]; 8-Br-cAMP [PMID 22079614]; Aflatoxin B2 alpha [PMID 30157460]; Arsenic Trioxide [PMID 22521957]; CGP 52608 [PMID 28238834]; Copper [PMID 20971185]; Enterolactone [PMID 19167446]; GW 4064 [PMID 30611723]; GW 7647 [PMID 30611723]; N(alpha)-methyl-L-tryptophan [PMID 31054353]; Niacin [PMID 24767308]; Nicotinic acid [PMID 24767308]; Resveratrol [PMID 19167446]; Rosiglitazone [PMID 21515302, 25572481, 25596134]; adefovir pivoxil [PMID 25596134]; aflatoxin B1 [PMID 20106945, 30157460]; all-trans-retinoic acid [PMID 23724009, 33167477]; amphotericin B [PMID 28534445]; belinostat [PMID 27188386]; benzo[a]pyrene [PMID 27901495, 30157460, 32234424]; benzo[a]pyrene diol epoxide I [PMID 19150397]; benzo[e]pyrene [PMID 30157460]; cadmium dichloride [PMID 25596134].
SLC27A2 is affected by calcitriol [PMID 27107558]; chloroacetaldehyde [PMID 25596134]; chromium(6+) [PMID 28472532, 30690063]; cidofovir anhydrous [PMID 25596134]; cobalt dichloride [PMID 19376846, 24386269]; copper(II) oxide [PMID 22077320]; copper(II) sulfate [PMID 19549813]; coumestrol [PMID 19167446]; cyclosporin A [PMID 19770486, 20106945, 24907557, 25562108, 25596134, 27989131]; deoxycholic acid [PMID 22531947]; dicrotophos [PMID 28302478]; dioxygen [PMID 25596134]; dorsomorphin [PMID 27188386]; ethanol [PMID 23378141]; farnesol [PMID 30611723]; fenofibrate [PMID 17118139, 25572481, 27665778, 32741897, 32741898]; folic acid [PMID 23378141]; hexadecanoic acid [PMID 38092172]; hydrogen peroxide [PMID 23410634]; isotretinoin [PMID 20436886]; menadione [PMID 20044591, 23410634]; mercury dibromide [PMID 27188386]; methapyrilene [PMID 30157460]; methotrexate [PMID 17400583]; olanzapine [PMID 31437515].
SLC27A2 is affected by oleic acid [PMID 30611723, 38092172]; p-chloromercuribenzoic acid [PMID 26272509, 27188386]; panobinostat [PMID 27188386]; paracetamol [PMID 15120968, 25704631, 26690555, 29067470, 29246445]; perfluorononanoic acid [PMID 32588087]; perfluorooctane-1-sulfonic acid [PMID 18692542, 19162173, 19429403, 20936131, 21705711, 32588087 and 3 more]; perfluorooctanoic acid [PMID 17681415, 18467677, 28511854, 32588087, 33772556]; phenobarbital [PMID 19084549, 35881160]; potassium chromate [PMID 22079256, 22714537]; quercetin [PMID 21632981]; rifampicin [PMID 27199754]; tert-butyl hydroperoxide [PMID 23410634]; trichostatin A [PMID 24935251]; tunicamycin [PMID 29453283]; valproic acid [PMID 23179753, 28001369, 29154799]; vorinostat [PMID 27188386]; zidovudine [PMID 24292225]; zoledronic acid [PMID 24714768, 25596134, 28871336].
SLC27A2 is in a complex with RORA.